Compound: Mucopolysaccharide
KEGG compound C05114

[Reactions]
UDP-N-acetyl-alpha-D-glucosamine <=> Mucopolysaccharide (R00423)

[Comment]
Generic compound in reaction hierarchy

[Cross-references]
PubChem: 7539
ChEBI: 37395
